Organism: Homo sapiens
Source: CPAD, pathway

Members (3):
1. CXCL1, KIF26B, RABGEF1

Category: VEGF signaling pathway